lixisenatide
Homo sapiens, Comparative Toxicogenomics Database, MeSH C479460

Interactions in context:
- lixisenatide inhibits the reaction [Lipopolysaccharides results in increased expression of IL18 mRNA] (PMID 38229325)
- lixisenatide inhibits the reaction [Lipopolysaccharides results in increased secretion of IL18 protein] (PMID 38229325)
- lixisenatide inhibits the reaction [Lipopolysaccharides results in increased expression of IL6 mRNA] (PMID 38229325)
- lixisenatide inhibits the reaction [Lipopolysaccharides results in increased secretion of IL6 protein] (PMID 38229325)
- lixisenatide inhibits the reaction [Lipopolysaccharides results in increased expression of MUC5AC mRNA] (PMID 38229325)
- lixisenatide inhibits the reaction [Lipopolysaccharides results in increased expression of MUC5AC protein] (PMID 38229325)
- NFE2L2 protein affects the reaction [lixisenatide inhibits the reaction [Lipopolysaccharides results in increased expression of MUC5AC mRNA]] (PMID 38229325)
- NFE2L2 protein affects the reaction [lixisenatide inhibits the reaction [Lipopolysaccharides results in increased expression of MUC5AC protein]] (PMID 38229325)
- lixisenatide inhibits the reaction [Lipopolysaccharides results in increased phosphorylation of NFKBIA protein] (PMID 38229325)
- lixisenatide inhibits the reaction [Lipopolysaccharides results in decreased expression of RELA mRNA] (PMID 38229325)
- lixisenatide inhibits the reaction [Lipopolysaccharides results in decreased expression of RELA protein] (PMID 38229325)
- lixisenatide inhibits the reaction [Lipopolysaccharides results in increased phosphorylation of RELA protein] (PMID 38229325)
- lixisenatide inhibits the reaction [Lipopolysaccharides results in increased expression of TNF mRNA] (PMID 38229325)
- lixisenatide inhibits the reaction [Lipopolysaccharides results in increased secretion of TNF protein] (PMID 38229325)

Effects on cell and tissue processes:
- lixisenatide inhibits the reaction [Lipopolysaccharides results in decreased cellular metabolic process], in Bronchi, Epithelial Cells, Cell Line (PMID 38229325)
- lixisenatide inhibits the reaction [[Lipopolysaccharides results in increased reactive oxygen species metabolic process] which results in increased abundance of Reactive Oxygen Species], in Bronchi, Epithelial Cells, Cell Line (PMID 38229325)
- lixisenatide inhibits the reaction [Lipopolysaccharides results in decreased superoxide dismutase activity], in Bronchi, Epithelial Cells, Cell Line (PMID 38229325)
